4-methylbenzamide + H2O = 4-methylbenzoate + NH4(+)
Rhea reaction RHEA:87063

Left side:
- 4-methylbenzamide [P-toluamide]: CHEBI:191154; formula C8H9NO, charge 0
- H2O [water]: CHEBI:15377; formula H2O, charge 0; SMILES O
Right side:
- 4-methylbenzoate [p-toluate]: CHEBI:28856; formula C8H7O2, charge -1; SMILES Cc1ccc(C(=O)[O-])cc1
- NH4(+) [ammonium]: CHEBI:28938; formula H4N, charge 1; SMILES [NH4+]
Status: approved, chemically balanced.
Specific form of: a monocarboxylic acid amide + H2O = a monocarboxylate + NH4(+) (RHEA:12020)

Literature: PMID:11453462
